Ubac2 (MGI:MGI:1916139)
Organism: Mus musculus
Type: Gene Ontology causal activity model

Annotated activities:
- Ubac2 acts causally upstream of or within protein localization to endoplasmic reticulum [GO_REF:0000008]
Other statements:
- Ubac2 (located in endoplasmic reticulum) [GO_REF:0000008]